Megalomicin A (cpd08782) in ModelSEED biochemistry

formula C44H82N2O15, charge 2, mass 878.0; SMILES CC[C@H]1OC(=O)[C@H](C)[C@@H](O[C@H]2C[C@@](C)(O)[C@@H](O)[C@H](C)O2)[C@H](C)[C@@H](O[C@@H]2O[C@H](C)C[C@H]([NH+](C)C)[C@H]2O)[C@](C)(O[C@H]2C[C@@H]([NH+](C)C)[C@@H](O)[C@H](C)O2)C[C@@H](C)C(=O)[C@H](C)[C@@H](O)[C@]1(C)O; InChIKey LRWRQTMTYVZKQW-WWDNQWNISA-P

Synonyms: megalomycin A

KEGG C11985; MetaCyc CPD-12966

Formed in:
- Erythromycin C + dTDP-L-megosamine <=> H+ + dTDP + Megalomicin A (rxn04367)
- H2O [inside] + ATP [inside] + Megalomicin A [inside] => ADP [inside] + Phosphate [inside] + H+ [inside] + Megalomicin A [outside] (rxn18732, EC 3.6.3.44)
Consumed in:
- Megalomicin A <=> Megalomicin B (rxn04364)
- Megalomicin A => Megalomicin C1 (rxn04365)
- Megalomicin A <=> Megalomicin C2 (rxn04366)